# Prkdc (protein kinase, DNA-activated, catalytic subunit)

Organism: Rattus norvegicus
Source: PhosphoSitePlus kinase-substrate dataset
Notation: residue and position, then seven residues on each side, with modifiable residues in lower case

Substrates (3):
- Foxa2 (forkhead box A2): S283 TAPGTQAsQVQLGEA (in vitro, human kinase)
- Nr3c1 (nuclear receptor subfamily 3, group C, member 1): S527 QQATAGVsQDTSENP (in vitro, human kinase)
- Tp53 (tumor protein p53): S15 MsIELPLsQEtFsCL in P53_TAD (in vivo, human kinase)
